Reaction: Phosphatidylethanolamine(16:0/22:6(4Z,7Z,10Z,13Z,16Z,19Z)) (MNXM1093854) + H2O (WATER) = 1-hexadecanoyl-sn-glycero-3-phosphoethanolamine (MNXM32511) + (4Z,7Z,10Z,13Z,16Z,19Z)-docosahexaenoate (MNXM7161)
Not balanced or not checked.

The same reaction in each source database:
- BiGG: H+ + Cervonic acid, C22:6 n-3 + 1-Acyl-sn-glycero-3-phosphoethanolamine (n-C16:0) = H2O H2O + Phosphatidylethanolamine(16:0/22:6(4Z,7Z,10Z,13Z,16Z,19Z))

Names: Phospholipase A2 (16:0/22:6(4Z,7Z,10Z,13Z,16Z,19Z)) (phosphatidylethanolamine)

Source identifiers: BiGG PLA2PE_PALM_DHA_c
MetaNetX MNXR161010
